MNXR134147: reaction in the MetaNetX namespace

Reaction: L-leucine + L-Leucyl-L-alanine = Leu-Leu-Ala + H2O
Mass and charge balanced.

The same reaction in each source database:
- SABIO-RK 9962: H2O + L-Leucyl-L-leucyl-L-alanine = L-Leucine + L-Leucyl-L-alanine
